Olfr730 (MGI:MGI:3030564)
Organism: Mus musculus
Type: Gene Ontology causal activity model

Annotated activities:
- Or4k2 acts causally upstream of or within G protein-coupled receptor signaling pathway [sequence alignment: PMID 14611657]
- Or4k2 acts causally upstream of or within sensory perception of smell [sequence alignment: PMID 14611657]
- Or4k2 has olfactory receptor activity [sequence alignment: PMID 14611657]
Other statements:
- Or4k2 (located in membrane) [sequence alignment: PMID 14611657]